Nodal and Shh Signaling
Modeling the complex etiology of holoprosencephaly in mice. Mingi Hong, et al. Am J Med Genet C Semin Med Genet. 2018 Jun;178(2):140-150. PMC6125217, F1

Schematic of Nodal and Shh Signaling. (a) Simplified schematic of Nodal signaling. Nodal binds a receptor complex that includes ActRII, Alk4, and Cripto, leading to Smad2/3 phosphorylation. P-Smad2/3 binds Smad4 and, with FoxH1, activates pathway target genes. (b) Simplified schematic of Shh signaling. In the absence of Shh (far right cell), Ptch1 inhibits Smo activity, leading to proteolysis of Gli2 and Gli3 (Gli2/3) to transcriptional repressor forms (GliR), which inhibit pathway target gene expression. Shh is produced as a precursor product (Shh(pre); far left cell). Upon autoproteolysis, cholesterol adduction, and palmitoylation by Skn, mature Shh ligand is produced. Shh is released from producing cells in a Disp1-dependent manner. Upon binding of Shh to a complex of Ptch1 and at least one coreceptor (Cdon, Boc, or Gas1) (center cell), Smo inhibition by Ptch1 is relieved. Smo signals to block Gli2/3 proteolysis, allowing formation of transcriptional activator forms (GliA), which induce pathway target gene expression. Factors indicated in color have been identified as targets of mutation in HPE.

Possible Homo sapiens genes, matched automatically to the figure's text: NODAL, CRIPTO, SMAD2, SMAD3, SMAD4, FOXH1, SHH, DISP1, PTCH1, SMO, GLI3, GLI2, BOC, GAS1, CDON
